NOC 18
organism not stated, Comparative Toxicogenomics Database, MeSH C093285

Interactions in context:
- [NOC 18 results in increased abundance of Nitric Oxide] inhibits the reaction [Resveratrol inhibits the reaction [Nitric Oxide results in increased expression of MMP3]] (PMID 24840287)
